EC 1.4.3.19: glycine oxidase (BRENDA) (part 2 of 3)
Reaction: 2-iminoacetate + H2O = glyoxylate + NH3

Martinez-Martinez, I.; Navarro-Fernandez, J.; Garcia-Carmona, F.; Takami, H.; Sanchez-Ferrer, A. Characterization and structural modeling of a novel thermostable glycine oxidase from Geobacillus kaustophilus HTA426 (2008), Proteins Struct. Funct. Bioinform., 70, 1429-1441.
Organisms: Geobacillus kaustophilus HTA426
Substrates and products: cephalosporin C + H2O + O2 -> ?; D-Ala + H2O + O2 -> ? + NH3 + H2O2; D-arginine + H2O + O2 -> ?; D-aspartate + H2O + O2 -> ?; D-methionine + H2O + O2 -> 4-(methylsulfanyl)-2-oxobutanoic acid + NH3 + H2O2; D-norvaline + H2O + O2 -> 2-oxopentanoic acid + NH3 + H2O2; D-phenylalanine + H2O + O2 -> phenylpyruvate + NH3 + H2O2; D-pipecolate + H2O + O2 -> ?; D-Pro + H2O + O2 -> ? + NH3 + H2O2; D-valine + H2O + O2 -> 3-methyl-2-oxobutanoic acid + NH3 + H2O2; glycine + H2O + O2 -> glyoxylate + NH3 + H2O2; glycine-ethyl-ester + H2O + O2 -> ? + H2O2; substrate preference for amines of small size, like glycine, sarcosine, N-ethyl-glycine, and glycine-ethylester; N-ethylglycine + H2O + O2 -> glyoxylate + ethylamine + H2O2; sarcosine + H2O + O2 -> glyoxylate + methylamine + H2O2
KM: 0.22 mM for N-ethylglycine (pH 8.5, 37°C); 0.25 mM for glycine (pH 8.5, 37°C); 0.45 mM for sarcosine (pH 8.5, 37°C); 0.52 mM for glycine-ethyl-ester (pH 8.5, 37°C); 9.3 mM for D-proline (pH 8.5, 37°C); 20.6 mM for D-alanine (pH 8.5, 37°C); 221.8 mM for D-pipecolate (pH 8.5, 37°C)
Specific activity: 11.85 µmol/min/mg (pH 8.5, 37°C)
Subunits: tetramer (4 * 43000, SDS-PAGE)
Molecular weight: 43000 Da (4 * 43000, SDS-PAGE); 160000 Da (gel filtration)
pH optimum: 8.5
Temperature optimum: 74 °C
Temperature range: 60 °C (activation during the first 15 min, with slow decrease thereafter)
Thermal stability: 80 °C (half-life 0.6 h)
Storage: -80°C, 75 mM sodium diphosphate, pH 8.5, 10% glycerol, stable for months
Cloning: expression in Escherichia coli

Jamil, F.; Afza Gardner, Q.T.; Bashir, Q.; Rashid, N.; Akhtar, M. Mechanistic and stereochemical studies of glycine oxidase from Bacillus subtilis strain R5 (2010), Biochemistry, 49, 7377-7383.
Organisms: Bacillus subtilis, Bacillus subtilis R5
Reaction and mechanism: glycine + H2O + O2 = glyoxylate + NH3 + H2O2 (reaction mechanism involving an FADH2-imino acid complex, overview) [Bacillus subtilis]
Natural substrates and products: glycine + O2 + H2O -> glyoxylate + H2O2 + NH3 [Bacillus subtilis, Bacillus subtilis R5]
Substrates and products: glycine + O2 + H2O -> glyoxylate + H2O2 + NH3 (using samples of [2-RS-3H2,2-14C]-, [2-R-3H,2-14C]-, and [2-S-3H,2-14C]glycine, HSi is removed in the overall process. Incubation of the enzyme with [2-RS-3H2,2-14C]glycine under anaerobic conditions, when only the reducing half of the reaction can occur, leads to the recovery of 98.5% of the original glycine, which has the same 3H:14C ratio as the starting substrate. Isotope effects, overview) [Bacillus subtilis, Bacillus subtilis R5]
Cofactors: FAD (the reaction mechanism involves an FADH2-imino acid complex) [Bacillus subtilis]
Subunits: x * 40763, recombinant enzyme, mass spectrometry, x * 40762, sequence calculation [Bacillus subtilis]
Molecular weight: 40762 Da (x * 40763, recombinant enzyme, mass spectrometry, x * 40762, sequence calculation) [Bacillus subtilis]; 40763 Da (x * 40763, recombinant enzyme, mass spectrometry, x * 40762, sequence calculation) [Bacillus subtilis]
pH optimum: 8 (assay at) [Bacillus subtilis]
Temperature optimum: 37 °C (assay at) [Bacillus subtilis]
Cloning: expression in Escherichia coli [Bacillus subtilis]

Jamil, F.; Rashid, N.; Gardner, Q.; Akhtar, M. Gene cloning and characterization of glycine oxidase from newly isolated Bacillus subtilis strain R5 (2011), Biologia, 66, 1-7.
Organisms: Bacillus subtilis, Bacillus subtilis R5
Protein: D7UTZ8 [Bacillus subtilis, Bacillus subtilis R5]
Natural substrates and products: D-alanine + H2O + O2 -> pyruvate + NH3 + H2O2 [Bacillus subtilis, Bacillus subtilis R5]; glycine + H2O + O2 <=> glyoxylate + NH3 + H2O2 [Bacillus subtilis, Bacillus subtilis R5]; no activity with L-alanine [Bacillus subtilis, Bacillus subtilis R5]
Cofactors: FAD [Bacillus subtilis]
Metals and ions: no enhancement of enzyme activity in the presence of metal cations [Bacillus subtilis]
Inhibitors (-): acetone (22% residual activity after 30 min incubation at 30% (v/v)) [Bacillus subtilis]; acetonitrile (complete inhibition at 30% (v/v)) [Bacillus subtilis]; Co2+ (there is a sharp decrease in activity when 1 mM Co2+ is added to the reaction assay) [Bacillus subtilis]; diethylether (73% residual activity after 30 min incubation at 30% (v/v)) [Bacillus subtilis]; ethyl acetate (19% residual activity after 30 min incubation at 30% (v/v)) [Bacillus subtilis]; methanol (54% residual activity after 30 min incubation at 30% (v/v)) [Bacillus subtilis]; N,N-Dimethyl formamide (17% residual activity after 30 min incubation at 30% (v/v)) [Bacillus subtilis]; Zn2+ (there is a sharp decrease in activity when 1 mM Zn2+ is added to the reaction assay) [Bacillus subtilis]
KM: 0.37 mM for glycine (at pH 8.0 and 50°C) [Bacillus subtilis]
Specific activity: 14 µmol/min/mg (cell free extract, when glycine is used as a substrate, at pH 8.0 and 37°C) [Bacillus subtilis]; 960 µmol/min/mg (after 68.6fold purification, when glycine is used as a substrate, at pH 8.0 and 37°C) [Bacillus subtilis]; 1000 µmol/min/mg (after 68.6fold purification, when D-alanine is used as a substrate, at pH 8.0 and 37°C) [Bacillus subtilis]
Subunits: homotetramer (4 * 40000, SDS-PAGE) [Bacillus subtilis]; homotetramer (4 * 40760, MALDI-TOF mass spectrometry) [Bacillus subtilis]; homotetramer (4 * 40761, calculated from amino acid sequence) [Bacillus subtilis]
Molecular weight: 40000 Da (4 * 40000, SDS-PAGE) [Bacillus subtilis]; 40760 Da (4 * 40760, MALDI-TOF mass spectrometry) [Bacillus subtilis]; 40761 Da (4 * 40761, calculated from amino acid sequence) [Bacillus subtilis]; 160000 Da (gel filtration) [Bacillus subtilis]
pH optimum: 8 [Bacillus subtilis]
pH range: 7-9 (about 75% activity at pH 7.0, more than 50% activity is retained between pH 7.5 and 8.5, about 60% activity at pH 9.0. The enzyme activity decreases sharply below pH 7.0 and above pH 9.0. There is a negligible amount of activity at pH below 5.0 and above 10.0) [Bacillus subtilis]
Temperature optimum: 50 °C [Bacillus subtilis]
Temperature range: 40-55 °C (the enzyme exhibits almost 80% of its activity at temperatures 40 and 55°C. The activity sharply decreases above 55°C) [Bacillus subtilis]
pI: 5.8 (calculated from amino acid sequence) [Bacillus subtilis]
Cloning: expressed in Escherichia coli BL21(DE3)CodonPlus-RIL cells [Bacillus subtilis]
Purification: ammonium sulfate precipitation, Resource Q column chromatography and Resource ISO column chromatography [Bacillus subtilis]
Names used: glycine:oxygen oxidoreductase (deaminating) [Bacillus subtilis]; GoxR [Bacillus subtilis]

Campillo-Brocal, J.C.; Lucas-Elio, P.; Sanchez-Amat, A. Identification in Marinomonas mediterranea of a novel quinoprotein with glycine oxidase activity (2013), Microbiologyopen, 2, 684-694.
Organisms: Marinomonas mediterranea, Marinomonas mediterranea MMB-1
Natural substrates and products: D-4-hydroxyphenylglycine + H2O + O2 -> ? (0.6% activity compared to glycine) [Marinomonas mediterranea, Marinomonas mediterranea MMB-1]; D-alanine + H2O + O2 -> pyruvate + NH3 + H2O2 (0.2% activity compared to glycine) [Marinomonas mediterranea, Marinomonas mediterranea MMB-1]; D-glutamate + H2O + O2 -> ? (0.2% activity compared to glycine) [Marinomonas mediterranea]; D-lysine + H2O + O2 -> ? (0.2% activity compared to glycine) [Marinomonas mediterranea]; D-proline + H2O + O2 -> ? (0.3% activity compared to glycine) [Marinomonas mediterranea, Marinomonas mediterranea MMB-1]; glycine + H2O + O2 -> glyoxylate + NH3 + H2O2 (100% activity) [Marinomonas mediterranea, Marinomonas mediterranea MMB-1]; glycine ethyl ester + H2O + O2 -> ? (30.7% activity compared to glycine) [Marinomonas mediterranea]; N-ethylglycine + H2O + O2 -> ? (0.3% activity compared to glycine) [Marinomonas mediterranea]; sarcosine + H2O + O2 -> ? (0.1% activity compared to glycine) [Marinomonas mediterranea, Marinomonas mediterranea MMB-1]
Cofactors: pyrroloquinoline quinone [Marinomonas mediterranea]
Inhibitors (-): hydroxylamine [Marinomonas mediterranea]; methylhydrazine [Marinomonas mediterranea]; phenylhydrazine [Marinomonas mediterranea]; Semicarbazide [Marinomonas mediterranea]
KM: 8.33 mM for glycine (pH and temperature not specified in the publication) [Marinomonas mediterranea]
Names used: GoxA [Marinomonas mediterranea]; LodA [Marinomonas mediterranea]

Weiss, M.S.; Pavlidis, I.V.; Vickers, C.; Hoehne, M.; Bornscheuer, U.T. Glycine oxidase based high-throughput solid-phase assay for substrate profiling and directed evolution of (R)- and (S)-selective amine transaminases (2014), Anal. Chem., 86, 11847-11853 .
Organisms: Geobacillus kaustophilus
Protein: thiO (Q5L2C2)
Natural substrates and products: 2-iminoacetate + H2O -> glyoxylate + NH3; glycine + H2O + O2 -> glyoxylate + NH3 + H2O2; glycine + O2 -> 2-iminoacetate + H2O2
Cloning: expressed in Escherichia coli BL21(DE3) cells
Purification: His-Trap column chromatography, and Superdex 200 gel filtration

Wu, G.; Zhan, T.; Guo, Y.; Kumar, A.; Liu, Z. Asn336 is involved in the substrate affinity of glycine oxidase from Bacillus cereus (2016), Electron. J. Biotechnol., 22, 26-30 .
Organisms: Bacillus cereus, Bacillus cereus HYC-7
Protein: L7T8Y9 [Bacillus cereus, Bacillus cereus HYC-7]
Natural substrates and products: glycine + H2O + O2 -> glyoxylate + NH3 + H2O2 [Bacillus cereus, Bacillus cereus HYC-7]
Substrates and products: D-alanine + H2O + O2 -> ? [Bacillus cereus, Bacillus cereus HYC-7]; glyphosate + H2O + O2 -> ? [Bacillus cereus, Bacillus cereus HYC-7]; sarcosine + H2O + O2 -> ? [Bacillus cereus, Bacillus cereus HYC-7]
KM: 0.53 mM for glycine (mutant enzyme N336R, at pH 7.5, temperature not specified in the publication) [Bacillus cereus]; 0.79 mM for glycine (mutant enzyme N336K, at pH 7.5, temperature not specified in the publication) [Bacillus cereus]; 0.95 mM for glycine (mutant enzyme N336H, at pH 7.5, temperature not specified in the publication) [Bacillus cereus]; 1.04 mM for glycine (wild type enzyme, at pH 7.5, temperature not specified in the publication) [Bacillus cereus]; 1.41 mM for glycine (mutant enzyme N336A, at pH 7.5, temperature not specified in the publication) [Bacillus cereus]; 1.51 mM for sarcosine (wild type enzyme, at pH 7.5, temperature not specified in the publication) [Bacillus cereus]; 2.25 mM for glycine (mutant enzyme N336G, at pH 7.5, temperature not specified in the publication) [Bacillus cereus]; 10.44 mM for glyphosate (mutant enzyme N336R, at pH 7.5, temperature not specified in the publication) [Bacillus cereus]; 22.45 mM for glyphosate (mutant enzyme N336K, at pH 7.5, temperature not specified in the publication) [Bacillus cereus]; 34.65 mM for D-alanine (wild type enzyme, at pH 7.5, temperature not specified in the publication) [Bacillus cereus]; 42.31 mM for glyphosate (mutant enzyme N336H, at pH 7.5, temperature not specified in the publication) [Bacillus cereus]; 68.36 mM for glyphosate (mutant enzyme N336A, at pH 7.5, temperature not specified in the publication) [Bacillus cereus]; 84.79 mM for glyphosate (wild type enzyme, at pH 7.5, temperature not specified in the publication) [Bacillus cereus]; 96.73 mM for glyphosate (mutant enzyme N336G, at pH 7.5, temperature not specified in the publication) [Bacillus cereus]
kcat: 0.021 s-1 for glyphosate (mutant enzyme N336R, at pH 7.5, temperature not specified in the publication) [Bacillus cereus]; 0.024 s-1 for glycine (mutant enzyme N336R, at pH 7.5, temperature not specified in the publication) [Bacillus cereus]; 0.19 s-1 for glyphosate (mutant enzyme N336K, at pH 7.5, temperature not specified in the publication) [Bacillus cereus]; 0.23 s-1 for glyphosate (mutant enzyme N336H, at pH 7.5, temperature not specified in the publication) [Bacillus cereus]; 0.25 s-1 for glycine (mutant enzyme N336K, at pH 7.5, temperature not specified in the publication) [Bacillus cereus]; 0.37 s-1 for glycine (mutant enzyme N336H, at pH 7.5, temperature not specified in the publication) [Bacillus cereus]; 0.52 s-1 for glycine (mutant enzyme N336A, at pH 7.5, temperature not specified in the publication) [Bacillus cereus]; 0.62 s-1 for glyphosate (mutant enzyme N336G, at pH 7.5, temperature not specified in the publication) [Bacillus cereus]; 0.67 s-1 for glyphosate (mutant enzyme N336A, at pH 7.5, temperature not specified in the publication) [Bacillus cereus]; 0.67 s-1 for glycine (mutant enzyme N336G, at pH 7.5, temperature not specified in the publication) [Bacillus cereus]; 0.71 s-1 for glycine (wild type enzyme, at pH 7.5, temperature not specified in the publication) [Bacillus cereus]; 0.81 s-1 for D-alanine (wild type enzyme, at pH 7.5, temperature not specified in the publication) [Bacillus cereus]; 0.87 s-1 for glyphosate (wild type enzyme, at pH 7.5, temperature not specified in the publication) [Bacillus cereus]; 0.98 s-1 for sarcosine (wild type enzyme, at pH 7.5, temperature not specified in the publication) [Bacillus cereus]
kcat/KM: 0.002 mM-1 s-1 for glyphosate (mutant enzyme N336R, at pH 7.5, temperature not specified in the publication) [Bacillus cereus]; 0.0054 mM-1 s-1 for glyphosate (mutant enzyme N336H, at pH 7.5, temperature not specified in the publication) [Bacillus cereus]; 0.0064 mM-1 s-1 for glyphosate (mutant enzyme N336G, at pH 7.5, temperature not specified in the publication) [Bacillus cereus]; 0.0084 mM-1 s-1 for glyphosate (mutant enzyme N336K, at pH 7.5, temperature not specified in the publication) [Bacillus cereus]; 0.0098 mM-1 s-1 for glyphosate (mutant enzyme N336A, at pH 7.5, temperature not specified in the publication) [Bacillus cereus]; 0.01 mM-1 s-1 for glyphosate (wild type enzyme, at pH 7.5, temperature not specified in the publication) [Bacillus cereus]; 0.023 mM-1 s-1 for D-alanine (wild type enzyme, at pH 7.5, temperature not specified in the publication) [Bacillus cereus]; 0.045 mM-1 s-1 for glycine (mutant enzyme N336R, at pH 7.5, temperature not specified in the publication) [Bacillus cereus]; 0.3 mM-1 s-1 for glycine (mutant enzyme N336G, at pH 7.5, temperature not specified in the publication) [Bacillus cereus]; 0.32 mM-1 s-1 for glycine (mutant enzyme N336K, at pH 7.5, temperature not specified in the publication) [Bacillus cereus]; 0.37 mM-1 s-1 for glycine (mutant enzyme N336A, at pH 7.5, temperature not specified in the publication) [Bacillus cereus]; 0.39 mM-1 s-1 for glycine (mutant enzyme N336H, at pH 7.5, temperature not specified in the publication) [Bacillus cereus]; 0.65 mM-1 s-1 for sarcosine (wild type enzyme, at pH 7.5, temperature not specified in the publication) [Bacillus cereus]; 0.68 mM-1 s-1 for glycine (wild type enzyme, at pH 7.5, temperature not specified in the publication) [Bacillus cereus]
Variants: N336A (the mutant shows increased substrate affinity compared to the wild type enzyme) [Bacillus cereus]; N336G (the mutant shows increased substrate affinity compared to the wild type enzyme) [Bacillus cereus]; N336H (the mutant shows increased substrate affinity compared to the wild type enzyme) [Bacillus cereus]; N336K (the mutant shows increased substrate affinity compared to the wild type enzyme) [Bacillus cereus]; N336R (the mutant shows increased substrate affinity compared to the wild type enzyme) [Bacillus cereus]
Cloning: expressed in Escherichia coli BL21(DE3) cells [Bacillus cereus]
Purification: GST-Bind resin column chromatography and Superdex 200 gel filtration [Bacillus cereus]

Zhang, K.; Guo, Y.; Yao, P.; Lin, Y.; Kumar, A.; Liu, Z.; Wu, G.; Zhang, L. Characterization and directed evolution of BliGO, a novel glycine oxidase from Bacillus licheniformis (2016), Enzyme Microb. Technol., 85, 12-18 .
Organisms: Bacillus licheniformis, Bacillus licheniformis J33-8
Protein: thiO (S5FMM4) [Bacillus licheniformis, Bacillus licheniformis J33-8]
Substrates and products: glycine + H2O + O2 -> glyoxylate + NH3 + H2O2 [Bacillus licheniformis, Bacillus licheniformis J33-8]; glycine + O2 -> 2-iminoacetate + H2O2 [Bacillus licheniformis, Bacillus licheniformis J33-8]; glyphosate + H2O + O2 -> ? [Bacillus licheniformis, Bacillus licheniformis J33-8]
Cofactors: FAD [Bacillus licheniformis]
Subunits: x * 40000, SDS-PAGE [Bacillus licheniformis]
pH optimum: 8.5 [Bacillus licheniformis]
Temperature optimum: 40 °C [Bacillus licheniformis]
Storage: 0°C, storage medium, duration, 40% loss of activity [Bacillus licheniformis]
Cloning: expressed in Escherichia coli BL21(DE3) cells [Bacillus licheniformis]

Rosini, E.; Piubelli, L.; Molla, G.; Frattini, L.; Valentino, M.; Varriale, A.; DAuria, S.; Pollegioni, L. Novel biosensors based on optimized glycine oxidase (2014), FEBS J., 281, 3460-3472 .
Organisms: Bacillus subtilis, Bacillus subtilis 168
Protein: thiO (O31616) [Bacillus subtilis, Bacillus subtilis 168]
Substrates and products: glycine + H2O + O2 -> glyoxylate + NH3 + H2O2 [Bacillus subtilis, Bacillus subtilis 168]; sarcosine + H2O + O2 -> glyoxylate + methylamine + H2O2 [Bacillus subtilis, Bacillus subtilis 168]
Cofactors: FAD [Bacillus subtilis]
KM: 0.14 mM for glycine (mutant enzyme H244K, at pH 8.5 and 25°C) [Bacillus subtilis]; 0.24 mM for glycine (mutant enzyme H244R, at pH 8.5 and 25°C) [Bacillus subtilis]; 0.3 mM for glycine (mutant enzyme H244K/M261R, at pH 8.5 and 25°C) [Bacillus subtilis]; 0.31 mM for glycine (mutant enzyme M49I, at pH 8.5 and 25°C) [Bacillus subtilis]; 0.7 mM for glycine (wild type enzyme, at pH 8.5 and 25°C) [Bacillus subtilis]; 0.7 mM for sarcosine (wild type enzyme, at pH 8.5 and 25°C) [Bacillus subtilis]; 0.9 mM for glycine (mutant enzyme H244Q, at pH 8.5 and 25°C) [Bacillus subtilis]; 1.35 mM for glycine (mutant enzyme M49L, at pH 8.5 and 25°C) [Bacillus subtilis]; 1.47 mM for glycine (mutant enzyme M49T, at pH 8.5 and 25°C) [Bacillus subtilis]; 1.5 mM for glycine (mutant enzyme H244A, at pH 8.5 and 25°C) [Bacillus subtilis]; 1.5 mM for glycine (mutant enzyme M261I, at pH 8.5 and 25°C) [Bacillus subtilis]; 1.9 mM for glycine (mutant enzyme H244N, at pH 8.5 and 25°C) [Bacillus subtilis]; 3.5 mM for glycine (mutant enzyme M261R, at pH 8.5 and 25°C) [Bacillus subtilis]; 10 mM for glycine (mutant enzyme A54E, at pH 8.5 and 25°C) [Bacillus subtilis]; 14.6 mM for glycine (mutant enzyme G51Q, at pH 8.5 and 25°C) [Bacillus subtilis]; 17.2 mM for glycine (mutant enzyme Y246W, at pH 8.5 and 25°C) [Bacillus subtilis]; 18.8 mM for glycine (mutant enzyme M49L/A54R/H244K, at pH 8.5 and 25°C) [Bacillus subtilis]; 28 mM for glycine (mutant enzyme A54R, at pH 8.5 and 25°C) [Bacillus subtilis]; 35.7 mM for glycine (mutant enzyme G51H, at pH 8.5 and 25°C) [Bacillus subtilis]; 40.1 mM for glycine (mutant enzyme A54R/H244K, at pH 8.5 and 25°C) [Bacillus subtilis]; 45.9 mM for glycine (mutant enzyme A54R/H244K/M261R, at pH 8.5 and 25°C) [Bacillus subtilis]
kcat: 0.04 s-1 for glycine (mutant enzyme M49T, at pH 8.5 and 25°C) [Bacillus subtilis]; 0.35 s-1 for glycine (mutant enzyme A54E, at pH 8.5 and 25°C) [Bacillus subtilis]; 0.36 s-1 for glycine (mutant enzyme M49I, at pH 8.5 and 25°C) [Bacillus subtilis]; 0.43 s-1 for glycine (mutant enzyme M49L, at pH 8.5 and 25°C) [Bacillus subtilis]; 0.6 s-1 for glycine (mutant enzyme M49L/A54R/H244K, at pH 8.5 and 25°C) [Bacillus subtilis]; 0.6 s-1 for glycine (wild type enzyme, at pH 8.5 and 25°C) [Bacillus subtilis]; 0.6 s-1 for sarcosine (wild type enzyme, at pH 8.5 and 25°C) [Bacillus subtilis]; 0.63 s-1 for glycine (mutant enzyme H244A, at pH 8.5 and 25°C) [Bacillus subtilis]; 0.64 s-1 for glycine (mutant enzyme M261I, at pH 8.5 and 25°C) [Bacillus subtilis]; 0.74 s-1 for glycine (mutant enzyme G51Q, at pH 8.5 and 25°C) [Bacillus subtilis]; 0.77 s-1 for glycine (mutant enzyme G51H, at pH 8.5 and 25°C) [Bacillus subtilis]; 1 s-1 for glycine (mutant enzyme M261R, at pH 8.5 and 25°C) [Bacillus subtilis]; 1.2 s-1 for glycine (mutant enzyme A54R, at pH 8.5 and 25°C) [Bacillus subtilis]; 1.2 s-1 for glycine (mutant enzyme H244K/M261R, at pH 8.5 and 25°C) [Bacillus subtilis]; 1.21 s-1 for glycine (mutant enzyme H244Q, at pH 8.5 and 25°C) [Bacillus subtilis]; 1.21 s-1 for glycine (mutant enzyme Y246W, at pH 8.5 and 25°C) [Bacillus subtilis]; 1.3 s-1 for glycine (mutant enzyme H244N, at pH 8.5 and 25°C) [Bacillus subtilis]; 1.35 s-1 for glycine (mutant enzyme H244K, at pH 8.5 and 25°C) [Bacillus subtilis]; 1.49 s-1 for glycine (mutant enzyme H244R, at pH 8.5 and 25°C) [Bacillus subtilis]; 1.61 s-1 for glycine (mutant enzyme A54R/H244K/M261R, at pH 8.5 and 25°C) [Bacillus subtilis]; 3.2 s-1 for glycine (mutant enzyme A54R/H244K, at pH 8.5 and 25°C) [Bacillus subtilis]
kcat/KM: 0.02 mM-1 s-1 for glycine (mutant enzyme G51H, at pH 8.5 and 25°C) [Bacillus subtilis]; 0.03 mM-1 s-1 for glycine (mutant enzyme M49L/A54R/H244K, at pH 8.5 and 25°C) [Bacillus subtilis]; 0.03 mM-1 s-1 for glycine (mutant enzyme M49T, at pH 8.5 and 25°C) [Bacillus subtilis]; 0.04 mM-1 s-1 for glycine (mutant enzyme A54E, at pH 8.5 and 25°C) [Bacillus subtilis]; 0.04 mM-1 s-1 for glycine (mutant enzyme A54R, at pH 8.5 and 25°C) [Bacillus subtilis]; 0.04 mM-1 s-1 for glycine (mutant enzyme A54R/H244K/M261R, at pH 8.5 and 25°C) [Bacillus subtilis]; 0.05 mM-1 s-1 for glycine (mutant enzyme G51Q, at pH 8.5 and 25°C) [Bacillus subtilis]; 0.07 mM-1 s-1 for glycine (mutant enzyme Y246W, at pH 8.5 and 25°C) [Bacillus subtilis]; 0.11 mM-1 s-1 for glycine (mutant enzyme A54R/H244K, at pH 8.5 and 25°C) [Bacillus subtilis]; 0.3 mM-1 s-1 for glycine (mutant enzyme M261R, at pH 8.5 and 25°C) [Bacillus subtilis]; 0.32 mM-1 s-1 for glycine (mutant enzyme M49L, at pH 8.5 and 25°C) [Bacillus subtilis]; 0.42 mM-1 s-1 for glycine (mutant enzyme H244A, at pH 8.5 and 25°C) [Bacillus subtilis]; 0.43 mM-1 s-1 for glycine (mutant enzyme M261I, at pH 8.5 and 25°C) [Bacillus subtilis]; 0.68 mM-1 s-1 for glycine (mutant enzyme H244N, at pH 8.5 and 25°C) [Bacillus subtilis]; 0.86 mM-1 s-1 for glycine (wild type enzyme, at pH 8.5 and 25°C) [Bacillus subtilis]; 0.86 mM-1 s-1 for sarcosine (wild type enzyme, at pH 8.5 and 25°C) [Bacillus subtilis]; 1.17 mM-1 s-1 for glycine (mutant enzyme M49I, at pH 8.5 and 25°C) [Bacillus subtilis]; 1.34 mM-1 s-1 for glycine (mutant enzyme H244Q, at pH 8.5 and 25°C) [Bacillus subtilis]; 4 mM-1 s-1 for glycine (mutant enzyme H244K/M261R, at pH 8.5 and 25°C) [Bacillus subtilis]; 6.22 mM-1 s-1 for glycine (mutant enzyme H244R, at pH 8.5 and 25°C) [Bacillus subtilis]; 9.65 mM-1 s-1 for glycine (mutant enzyme H244K, at pH 8.5 and 25°C) [Bacillus subtilis]
Variants: A54E (the mutant shows reduced catalytic efficiency with glycine compared to the wild type enzyme) [Bacillus subtilis]; A54R (the mutant shows reduced catalytic efficiency with glycine compared to the wild type enzyme) [Bacillus subtilis]; A54R/H244K (the mutant shows reduced catalytic efficiency with glycine compared to the wild type enzyme) [Bacillus subtilis]; A54R/H244K/M261R (the mutant shows reduced catalytic efficiency with glycine compared to the wild type enzyme) [Bacillus subtilis]; G51H (the mutant shows reduced catalytic efficiency with glycine compared to the wild type enzyme) [Bacillus subtilis]; G51Q (the mutant shows reduced catalytic efficiency with glycine compared to the wild type enzyme) [Bacillus subtilis]; H244A (the mutant shows reduced catalytic efficiency with glycine compared to the wild type enzyme) [Bacillus subtilis]; H244K (the mutant shows increased catalytic efficiency with glycine compared to the wild type enzyme) [Bacillus subtilis]; H244K/M261R (the variant shows a 5.4fold increase in maximal activity on glycine compared to the wild type enzyme) [Bacillus subtilis]; H244N (the mutant shows reduced catalytic efficiency with glycine compared to the wild type enzyme) [Bacillus subtilis]; H244Q (the mutant shows increased catalytic efficiency with glycine compared to the wild type enzyme) [Bacillus subtilis]; H244R (the mutant shows increased catalytic efficiency with glycine compared to the wild type enzyme) [Bacillus subtilis]; M261I (the mutant shows reduced catalytic efficiency with glycine compared to the wild type enzyme) [Bacillus subtilis]; M261R (the mutant shows reduced catalytic efficiency with glycine compared to the wild type enzyme) [Bacillus subtilis]; M49I (the mutant shows increased catalytic efficiency with glycine compared to the wild type enzyme) [Bacillus subtilis]; M49L (the mutant shows reduced catalytic efficiency with glycine compared to the wild type enzyme) [Bacillus subtilis]; M49L/A54R/H244K (the mutant shows reduced catalytic efficiency with glycine compared to the wild type enzyme) [Bacillus subtilis]; M49T (the mutant shows reduced catalytic efficiency with glycine compared to the wild type enzyme) [Bacillus subtilis]; Y246W (the mutant shows reduced catalytic efficiency with glycine compared to the wild type enzyme) [Bacillus subtilis]
Subunits: homotetramer (4 * 47000, SDS-PAGE) [Bacillus subtilis]
Thermal stability: 57 °C (melting temperature) [Bacillus subtilis]
Cloning: expressed in Escherichia coli BL21(DE3)pLysS cells [Bacillus subtilis]
Purification: HiTrap chelating column chromatography [Bacillus subtilis]

Yao, P.; Lin, Y.; Wu, G.; Lu, Y.; Zhan, T.; Kumar, A.; Zhang, L.; Liu, Z. Improvement of glycine oxidase by DNA shuffling, and site-saturation mutagenesis of F247 residue (2015), Int. J. Biol. Macromol., 79, 965-970 .
Organisms: Bacillus cereus
Protein: L7T8Y9
Natural substrates and products: 2-iminoacetate + H2O -> glyoxylate + NH3; glycine + H2O + O2 -> glyoxylate + NH3 + H2O2; glycine + O2 -> 2-iminoacetate + H2O2
Substrates and products: sarcosine + H2O + O2 -> glyoxylate + methylamine + H2O2
Variants: F247P (inactive)
pH optimum: 8.5
Temperature optimum: 60 °C
Cloning: expressed in Escherichia coli BL21(DE3) cells

Sehanobish, E.; Williamson, H.R.; Davidson, V.L. Roles of conserved residues of the glycine oxidase GoxA in controlling activity, cooperativity, subunit composition, and cysteine tryptophylquinone biosynthesis (2016), J. Biol. Chem., 291, 23199-23207 .
Organisms: Marinomonas mediterranea
Natural substrates and products: 2-iminoacetate + H2O -> glyoxylate + NH3; glycine + H2O + O2 -> glyoxylate + NH3 + H2O2; glycine + O2 -> 2-iminoacetate + H2O2
KM: 0.416 mM for O2 (mutant enzyme F237A, at 30°C, pH not specified in the publication); 0.826 mM for glycine (mutant enzyme F237A, at 30°C, pH not specified in the publication); 2.27 mM for O2 (mutant enzyme F237Y, at 30°C, pH not specified in the publication); 2.6 mM for O2 (wild type enzyme, at 30°C, pH not specified in the publication); 3.03 mM for glycine (mutant enzyme F237Y, at 30°C, pH not specified in the publication); 39 mM for glycine (wild type enzyme, at 30°C, pH not specified in the publication)
kcat: 0.6 s-1 for O2 (mutant enzyme F237A, at 30°C, pH not specified in the publication); 15 s-1 for O2 (mutant enzyme F237Y, at 30°C, pH not specified in the publication); 39 s-1 for glycine (wild type enzyme, at 30°C, pH not specified in the publication); 93 s-1 for O2 (wild type enzyme, at 30°C, pH not specified in the publication)
kcat/KM: 1 mM-1 s-1 for O2 (mutant enzyme F237A, at 30°C, pH not specified in the publication); 6.6 mM-1 s-1 for O2 (mutant enzyme F237Y, at 30°C, pH not specified in the publication); 36 mM-1 s-1 for O2 (wild type enzyme, at 30°C, pH not specified in the publication)
Variants: F237A (the mutant shows stronlgy reduced catalytic efficiency compared to the wild type enzyme); F237Y (the mutant shows reduced catalytic efficiency compared to the wild type enzyme)
Names used: GoxA

Nicolia, A.; Ferradini, N.; Molla, G.; Biagetti, E.; Pollegioni, L.; Veronesi, F.; Rosellini, D. Expression of an evolved engineered variant of a bacterial glycine oxidase leads to glyphosate resistance in alfalfa (2014), J. Biotechnol., 184, 201-208 .
Organisms: Bacillus subtilis, Bacillus subtilis 168
Protein: thiO (O31616) [Bacillus subtilis, Bacillus subtilis 168]
Natural substrates and products: 2-iminoacetate + H2O -> glyoxylate + NH3 [Bacillus subtilis, Bacillus subtilis 168]; glycine + H2O + O2 -> glyoxylate + NH3 + H2O2 [Bacillus subtilis, Bacillus subtilis 168]; glycine + O2 -> 2-iminoacetate + H2O2 [Bacillus subtilis, Bacillus subtilis 168]
Substrates and products: glyphosate + H2O + O2 -> glyoxylate + aminomethylphosphonic acid + NH3 + H2O2 [Bacillus subtilis, Bacillus subtilis 168]
Variants: agriculture (expression of an evolved engineered variant of glycine oxidase leads to glyphosate resistance in alfalfa) [Bacillus subtilis]
Cloning: expressed in Medicago truncatula [Bacillus subtilis]

Equar, M.Y.; Tani, Y.; Mihara, H. Purification and properties of glycine oxidase from Pseudomonas putida KT2440 (2015), J. Nutr. Sci. Vitaminol., 61, 506-510 .
Organisms: Pseudomonas putida, Pseudomonas putida KT 2240
Protein: thiO (Q88Q83) [Pseudomonas putida, Pseudomonas putida KT 2240]
Natural substrates and products: glycine + H2O + O2 -> glyoxylate + NH3 + H2O2 [Pseudomonas putida, Pseudomonas putida KT 2240]
Substrates and products: D-alanine + H2O + O2 -> ? (10% activity compared to glycine) [Pseudomonas putida, Pseudomonas putida KT 2240]; D-proline + H2O + O2 -> ? (25% activity compared to glycine) [Pseudomonas putida, Pseudomonas putida KT 2240]; glycine ethyl ester + H2O + O2 -> ? (5% activity compared to glycine) [Pseudomonas putida, Pseudomonas putida KT 2240]; glycylglycine + H2O + O2 -> ? (3% activity compared to glycine) [Pseudomonas putida]; N-ethylglycine + H2O + O2 -> ? (40% activity compared to glycine) [Pseudomonas putida]; sarcosine + H2O + O2 -> ? [Pseudomonas putida, Pseudomonas putida KT 2240]
Cofactors: FAD [Pseudomonas putida]
Inhibitors (-): not inhibited by glycine, sarcosine, and glycine ethyl ester [Pseudomonas putida]
KM: 2.43 mM for glycine (at pH 8.5 and 40°C) [Pseudomonas putida]; 4.86 mM for sarcosine (at pH 8.5 and 40°C) [Pseudomonas putida]; 7.68 mM for N-ethylglycine (at pH 8.5 and 40°C) [Pseudomonas putida]; 31.7 mM for D-proline (at pH 8.5 and 40°C) [Pseudomonas putida]
Subunits: monomer [Pseudomonas putida]
pH optimum: 8.5 [Pseudomonas putida]
Temperature optimum: 40 °C [Pseudomonas putida]
pH stability: 8-10 (the enzyme is most stable in the pH range from 8.0 to 10.0 upon incubation at 25°C for 1 h) [Pseudomonas putida]
Cloning: expressed in Escherichia coli BL21(DE3) cells [Pseudomonas putida]
Names used: ThiO [Pseudomonas putida]

Zhan, T.; Zhang, K.; Chen, Y.; Lin, Y.; Wu, G.; Zhang, L.; Yao, P.; Shao, Z.; Liu, Z. Improving glyphosate oxidation activity of glycine oxidase from Bacillus cereus by directed evolution (2013), PLoS ONE, 8, e79175 .
Organisms: Bacillus cereus
Protein: L7T8Y9
Natural substrates and products: 2-iminoacetate + H2O -> glyoxylate + NH3; glycine + H2O + O2 -> glyoxylate + NH3 + H2O2; glycine + O2 -> 2-iminoacetate + H2O2
Substrates and products: glyphosate + H2O + O2 -> ? (the wild type enzyme shows very low activity with glyphosate)
KM: 0.53 mM for glyphosate (mutant enzyme G51R/G60S/T118A/K133R/I198V/V262I/I284L/L307S/E357G, at pH 8.5 and 60°C); 0.57 mM for glyphosate (mutant enzyme G51R/D60G/T118A/K133R/I284L, at pH 8.5 and 60°C); 0.99 mM for glycine (mutant enzyme D60G, at pH 8.5 and 60°C); 1.04 mM for glycine (wild type enzyme, at pH 8.5 and 60°C); 1.37 mM for glyphosate (mutant enzyme G51R/G60S/D121G/S122P/H164Y/M267T, at pH 8.5 and 60°C); 1.69 mM for glyphosate (mutant enzyme G51R/G60S/K133R/S210P/R250G/V262I, at pH 8.5 and 60°C); 2.17 mM for glyphosate (mutant enzyme G51R/D60G/T118A/K133R, at pH 8.5 and 60°C); 2.45 mM for glyphosate (mutant enzyme G51R/D60G, at pH 8.5 and 60°C); 2.77 mM for glyphosate (mutant enzyme G51R/D60G/K133R/V262I, at pH 8.5 and 60°C); 3.8 mM for glyphosate (mutant enzyme BG51R/G60S/I198V/E357G, at pH 8.5 and 60°C); 4.37 mM for glyphosate (mutant enzyme BG51R/G60S/S210P/M267T, at pH 8.5 and 60°C); 8.29 mM for glyphosate (mutant enzyme G51R, at pH 8.5 and 60°C); 18.88 mM for glyphosate (mutant enzyme D60G, at pH 8.5 and 60°C); 41.55 mM for glycine (mutant enzyme G51R/G60S/T118A/K133R/I198V/V262I/I284L/L307S/E357G, at pH 8.5 and 60°C); 41.64 mM for glycine (mutant enzyme G51R/D60G/T118A/K133R/I284L, at pH 8.5 and 60°C); 54.6 mM for glycine (mutant enzyme G51R, at pH 8.5 and 60°C); 58.5 mM for glycine (mutant enzyme G51R/D60G, at pH 8.5 and 60°C); 80.43 mM for glycine (mutant enzyme G51R/G60S/D121G/S122P/H164Y/M267T, at pH 8.5 and 60°C); 84.79 mM for glyphosate (wild type enzyme, at pH 8.5 and 60°C); 92.5 mM for glycine (mutant enzyme G51R/D60G/T118A/K133R, at pH 8.5 and 60°C); 101.8 mM for glycine (mutant enzyme BG51R/G60S/I198V/E357G, at pH 8.5 and 60°C); 105.6 mM for glycine (mutant enzyme G51R/D60G/K133R/V262I, at pH 8.5 and 60°C); 134.4 mM for glycine (mutant enzyme BG51R/G60S/S210P/M267T, at pH 8.5 and 60°C); 138.1 mM for glycine (mutant enzyme G51R/G60S/K133R/S210P/R250G/V262I, at pH 8.5 and 60°C)
kcat: 0.007 s-1 for glycine (mutant enzyme G51R/D60G, at pH 8.5 and 60°C); 0.019 s-1 for glycine (mutant enzyme G51R, at pH 8.5 and 60°C); 0.0225 s-1 for glycine (mutant enzyme G51R/D60G/T118A/K133R, at pH 8.5 and 60°C); 0.031 s-1 for glycine (mutant enzyme G51R/D60G/K133R/V262I, at pH 8.5 and 60°C); 0.038 s-1 for glycine (mutant enzyme G51R/D60G/T118A/K133R/I284L, at pH 8.5 and 60°C); 0.046 s-1 for glyphosate (mutant enzyme G51R/D60G, at pH 8.5 and 60°C); 0.049 s-1 for glyphosate (mutant enzyme G51R, at pH 8.5 and 60°C); 0.069 s-1 for glyphosate (mutant enzyme G51R/D60G/T118A/K133R, at pH 8.5 and 60°C); 0.076 s-1 for glycine (mutant enzyme D60G, at pH 8.5 and 60°C); 0.077 s-1 for glyphosate (mutant enzyme G51R/D60G/T118A/K133R/I284L, at pH 8.5 and 60°C); 0.09 s-1 for glycine (mutant enzyme BG51R/G60S/S210P/M267T, at pH 8.5 and 60°C); 0.09 s-1 for glycine (mutant enzyme G51R/G60S/T118A/K133R/I198V/V262I/I284L/L307S/E357G, at pH 8.5 and 60°C); 0.095 s-1 for glycine (mutant enzyme G51R/G60S/D121G/S122P/H164Y/M267T, at pH 8.5 and 60°C); 0.095 s-1 for glyphosate (wild type enzyme, at pH 8.5 and 60°C); 0.12 s-1 for glyphosate (mutant enzyme D60G, at pH 8.5 and 60°C); 0.121 s-1 for glyphosate (mutant enzyme BG51R/G60S/S210P/M267T, at pH 8.5 and 60°C); 0.14 s-1 for glycine (wild type enzyme, at pH 8.5 and 60°C); 0.169 s-1 for glycine (mutant enzyme G51R/G60S/K133R/S210P/R250G/V262I, at pH 8.5 and 60°C); 0.195 s-1 for glyphosate (mutant enzyme G51R/G60S/T118A/K133R/I198V/V262I/I284L/L307S/E357G, at pH 8.5 and 60°C); 0.2165 s-1 for glyphosate (mutant enzyme G51R/G60S/D121G/S122P/H164Y/M267T, at pH 8.5 and 60°C); 0.217 s-1 for glycine (mutant enzyme BG51R/G60S/I198V/E357G, at pH 8.5 and 60°C); 0.22 s-1 for glyphosate (mutant enzyme G51R/G60S/K133R/S210P/R250G/V262I, at pH 8.5 and 60°C); 0.513 s-1 for glyphosate (mutant enzyme BG51R/G60S/I198V/E357G, at pH 8.5 and 60°C); 64 s-1 for glyphosate (mutant enzyme G51R/D60G/K133R/V262I, at pH 8.5 and 60°C)
Variants: BG51R/G60S/I198V/E357G (the mutant shows no activity with glycine and high activity with glyphosate); BG51R/G60S/S210P/M267T (the mutant shows no activity with glycine and activity with glyphosate); D60G (the mutant shows activity with glycine and very low activity with glyphosate); G51R (the mutant shows no activity with glycine and very low activity with glyphosate); G51R/D60G (the mutant shows no activity with glycine and activity with glyphosate); G51R/D60G/K133R/V262I (the mutant shows no activity with glycine and activity with glyphosate); G51R/D60G/T118A/K133R (the mutant shows no activity with glycine and activity with glyphosate); G51R/D60G/T118A/K133R/I284L (the mutant shows no activity with glycine and very high activity with glyphosate); G51R/G60S/D121G/S122P/H164Y/M267T (the mutant shows no activity with glycine and high activity with glyphosate); G51R/G60S/K133R/S210P/R250G/V262I (the mutant shows no activity with glycine and high activity with glyphosate); G51R/G60S/T118A/K133R/I198V/V262I/I284L/L307S/E357G (the mutant shows no activity with glycine and high activity with glyphosate)
pH optimum: 8.5
Temperature optimum: 60 °C
pH stability: 6-11 (the enzyme remains stable between pH 6.0 and 11.0 after 6 h incubation)
Thermal stability: 50 °C (the enzyme remains stable between 0 and 50°C after 6 h incubation)
Cloning: expressed in Escherichia coli BL21(DE3) cells
Purification: GST-bind resin column chromatography
Names used: GOX